Gab2 (MGI:MGI:1333854)
GO-CAM causal activity model. Organism: Mus musculus.

Annotated activities:
- Gab2 acts causally upstream of or within cell migration [direct assay: PMID 11895767]
- Gab2 acts causally upstream of or within integrin-mediated signaling pathway [direct assay: PMID 11895767]